exocyst complex component 7
KEGG ortholog K07195
Symbol: EXOC7, EXO70

## Pathways
  Insulin signaling pathway (map04910)
  Salmonella infection (map05132)

## Diseases
  Neurodevelopmental disorder with microcephaly (H02461)

## Functional classification
  KEGG Orthology (KO) > Brite Hierarchies > Protein families: genetic information processing > Membrane trafficking
  KEGG Orthology (KO) > Brite Hierarchies > Protein families: genetic information processing > Chromosome and associated proteins
  Membrane trafficking > Exocytosis > Tethering complex > Exocyst complex
  Chromosome and associated proteins > Eukaryotic type > Centrosome formation proteins > Other centrosome associated proteins

## Genes in model organisms
  Homo sapiens (human): EXOC7
  Mus musculus (house mouse): Exoc7
  Drosophila melanogaster (fruit fly): Exo70
  Caenorhabditis elegans (nematode): exoc-7
  Saccharomyces cerevisiae (budding yeast): EXO70
  Arabidopsis thaliana (thale cress): EXO70B2, EXO70H6, EXO70D2, EXO70D1, EXO70H5, EXO70H8, EXO70H2, EXO70H4, EXO70H3, EXO70D3, EXO70E1, EXO70H1, EXO70G1, EXO70A1, EXO70C1, EXO70C2, EXO70F1, EXO70A2, EXO70A3, EXO70B1, EXO70H7, EXO70E2
  Rattus norvegicus (rat): Exoc7
  Danio rerio (zebrafish): exoc7
  Schizosaccharomyces pombe (fission yeast): exo70
  Oryza sativa japonica (Japanese rice): 4327524, 4327750, 4329434, 4335639, 4339086, 4345749, 4347167, 4349830, 4349875, 9269266

## Cross-references
  TC: 1.F.2.1

## References
  Oeffner F et al. Novel interaction partners of Bardet-Biedl syndrome proteins. Cell Motil Cytoskeleton 65:143-55 (2008) doi:10.1002/cm.20250
  Inoue M et al. The exocyst complex is required for targeting of Glut4 to the plasma membrane by insulin. Nature 422:629-33 (2003) doi:10.1038/nature01533
